Ligand: ANOS1
Organism: Homo sapiens
Protein name: Anosmin-1

Receptors in cell-cell communication lists:
FGFR1 (Fibroblast growth factor receptor 1): listed by CellTalkDB, Cellinker (via LIANA), ConnectomeDB2025, LIANA consensus, LRdb, NicheNet v2, OmniPath ligrecextra, connectomeDB2020; secreted ligand; PMID 19696444, 20874775, 15548653, 23189990
SDC2 (Syndecan-2): listed by CellTalkDB, Cellinker (via LIANA), LIANA consensus, LRdb, NicheNet v2, OmniPath ligrecextra, connectomeDB2020; secreted ligand; PMID 26198319, 32196115, 8832397